GLG2, glycogenin glucosyltransferase GLG2 (Saccharomyces cerevisiae S288c)
============================================================

Lipid-related gene in the LIPID MAPS Proteome Database (LMP007462). Gene ID 853304. UniProt P47011.

Synonyms: -
Alternate names: glycogenin glucosyltransferase GLG2
EC Number: 2.4.1.186
Catalytic Activity: UDP-alpha-D-glucose + glycogenin = UDP + alpha-D-glucosylglycogenin.
Function: Self-glucosylating initiator of glycogen synthesis. Catalyzes the formation of a short alpha (1,4)-glucosyl chain covalently attached via a glucose 1-O-tyrosyl linkage to internal tyrosine residues. These chains act as primers for the elongation reaction catalyzed by glycogen synthase. Capable of transferring glucosyl residues to unbound acceptors such as free oligoglucans or oligoglucan derivatives. {ECO:0000269 PubMed:15479227, ECO:0000269 PubMed:8524228, ECO:0000269 PubMed:8900126}.
Similarity: Belongs to the glycosyltransferase 8 family. Glycogenin subfamily. {ECO:0000305}.
Subcellular Location: Cytoplasm {ECO:0000269 PubMed:14562095}.
Subunit: Interacts with glycogen synthase GSY2. {ECO:0000269 PubMed:8524228}.
BioCyc pathways: glycogen biosynthesis
Reactome pathways: Glucose metabolism; Glycogen breakdown (glycogenolysis); Glycogen synthesis
GO function: glycogenin glucosyltransferase activity (IGI)
GO process: glycogen biosynthetic process (IGI)
GO component: cytoplasm (IEA)
Domains: Glycosyl transferase, family 8; Nucleotide-diphospho-sugar transferases